Organism: Homo sapiens

Regulation collected from pathway and interaction resources:
1. CDC42 (Cell division control protein 42 homolog) activates [this gene product] [HINT, Wang; PMID 26496610, 33961781, 35271311]
2. Signalling regulators without a cited paper, each activates [this gene product]: RAC1, RAC2, RAC3 [Wang]
3. AR (Androgen receptor) regulates transcription of [this gene product] [HTRIdb; PMID 20610535]
4. E2F4 (Transcription factor E2F4) regulates transcription of [this gene product] [ENCODE-proximal, HTRIdb, PAZAR, ReMap, DoRothEA confidence B; PMID 17531812]
5. FOXP3 (Forkhead box protein P3) regulates transcription of [this gene product] [HTRIdb; PMID 20554955]

Intercellular roles and location: intracellular

Target: IQGAP3
Identifier: Q86VI3
Protein name: Ras GTPase-activating-like protein IQGAP3